Pathway: glycine biosynthesis
Organism: Borrelia duttonii (strain Ly)

Class: Amino-acid biosynthesis

Sub-pathway: glycine from L-serine
Step 1 of 1: Serine hydroxymethyltransferase, gene glyA (BDU_602), UniProt B5RMF3, EC 2.1.2.1
  (6R)-5,10-methylene-5,6,7,8-tetrahydrofolate + glycine + H2O = (6S)-5,6,7,8-tetrahydrofolate + L-serine [RHEA:15481]
  Cofactors: pyridoxal 5'-phosphate
  Location: Cytoplasm
  Evidence for the pathway: by sequence model
